Organism: Salmonella heidelberg (strain SL476)

Sub-pathway: GMP from guanine
Step 1 of 1: Xanthine-guanine phosphoribosyltransferase, gene gpt (SeHA_C0358), UniProt B4T7Q0, EC 2.4.2.-, 2.4.2.22
  guanine + 5-phospho-alpha-D-ribose 1-diphosphate => GMP + diphosphate [RHEA:25424]
  xanthine + 5-phospho-alpha-D-ribose 1-diphosphate => XMP + diphosphate [RHEA:10800]
  hypoxanthine + 5-phospho-alpha-D-ribose 1-diphosphate => IMP + diphosphate [RHEA:17973]
  Cofactors: Mg(2+)
  Location: Cell inner membrane; Peripheral membrane protein
  Function: Purine salvage pathway enzyme that catalyzes the transfer of the ribosyl-5-phosphate group from 5-phospho-alpha-D-ribose 1-diphosphate (PRPP) to the N9 position of the 6-oxopurines guanine and xanthine to form the corresponding ribonucleotides GMP (guanosine 5'-monophosphate) and XMP (xanthosine 5'-monophosphate), with the release of PPi. To a lesser extent, also acts on hypoxanthine.
  Evidence for the pathway: by sequence model

Pathway: GMP biosynthesis via salvage pathway (purine metabolism) in Salmonella heidelberg (strain SL476).
